An enzyme

Reaction
GTP + valienol 1-phosphate = diphosphate + GDP-valienol

Reactions in KEGG
1-epi-Valienol 1-phosphate + Nucleoside triphosphate <=> NDP-1-epi-valienol + Diphosphate (R11237)
1,7-Diphospho-1-epi-valienol + Nucleoside triphosphate <=> NDP-1-epi-valienol 7-phosphate + Diphosphate (R11246)
GTP + Valienol 1-phosphate <=> Diphosphate + GDP-valienol (R11402)

Substrates
GTP; valienol 1-phosphate

Products
diphosphate; GDP-valienol

Pathways
Acarbose and validamycin biosynthesis (map00525)
Metabolic pathways (map01100)
Biosynthesis of secondary metabolites (map01110)

The enzyme described above: valienol-1-phosphate guanylyltransferase
EC 2.7.7.91
Class: Transferases > Transferring phosphorus-containing groups > Nucleotidyltransferases
Systematic name: GTP:valienol 1-phosphate guanylyltransferase
Also called: vldB (gene name)

Comment
The enzyme, characterized from the bacterium Streptomyces hygroscopicus subsp. limoneus, is involved in the biosynthesis of the antifungal agent validamycin A.

Orthologs
valienol-1-phosphate guanylyltransferase (acbR, vldB, K20427)

History
EC 2.7.7.91 created 2016

References
Yang J et al. Nucleotidylation of unsaturated carbasugar in validamycin biosynthesis. Org Biomol Chem 9:438-49 (2011) PMID:20981366
Asamizu S et al. Pseudoglycosyltransferase catalyzes nonglycosidic C-N coupling in validamycin a biosynthesis. J Am Chem Soc 133:12124-35 (2011) PMID:21766819
